Pathway figure: Gene Regulatory Network for cenH3 Deposition in Arabidopsis and Coexpression of KNL2 and cenH3 with Genes of the RBR-E2F Transcription Regulation Pathway and with DNA and H3 Methyltransferases.(A) Key regulator genes are indicated by yellow octagons
Paper: Arabidopsis KINETOCHORE NULL2 Is an Upstream Component for Centromeric Histone H3 Variant cenH3 Deposition at Centromeres. Inna Lermontova, et al. Plant Cell. 2013 Sep;25(9):3389-3404. PMC3809539, F5
Possible Homo sapiens genes, matched automatically to the figure's text: E2F3, BRCA1, E2F1

Caption: Gene Regulatory Network for cenH3 Deposition in Arabidopsis and Coexpression of KNL2 and cenH3 with Genes of the RBR-E2F Transcription Regulation Pathway and with DNA and H3 Methyltransferases.(A) Key regulator genes are indicated by yellow octagons. The network is inferred using collected gene expression data from the National Center for Biotechnology Information Gene Expression Omnibus (see Methods). The edge width represents the interaction score calculated by MRNET algorithm (). KNL2, kinetochore null2; cenH3, centromeric histone H3; MET1, methyltransferase 1; E2Fa, E2Fb, E2Fc, Arabidopsis thaliana E2F transcription factors; RBR1, retinoblastoma related1; SUVH4, histomemethyltransferase; Haspin, Haspin kinase; WRI1, sequence-specific DNA binding transcription factor WRINKLED1.(B) Tissue-specific coexpression patterns are derived from predefined microarray sets in the CORNET program. Different colors indicate the tissues that display a significant correlation of expression between the corresponding genes linked by a bar (Pearson coefficient at least 0.6 and P value < 0.05).
